EC 2.4.2.7: adenine phosphoribosyltransferase (BRENDA) (part 2 of 4)
Function in Thermus thermophilus: physiological function (purine phosphoribosyltransferases, purine PRTs, are essential enzymes in the purine salvage pathway of living organisms. They are involved in the formation of C-N glycosidic bonds in purine nucleosides-5'-monophosphate (NMPs) through the transfer of the 5-phosphoribosyl group from 5-phospho-alpha-D-ribosyl-1-diphosphate (PRPP) to purine nucleobases in the presence of Mg2+) [Del Arco 2018]; physiological function (adenine phosphoribosyltransferase, APRT catalyzes the transfer of the 5-phosphoribosyl group from 5-phospho-alpha-D-ribosyl-1-diophosphate (PRPP) to N9 in 6-aminopurines, such as adenine or 6-aminopurine derivatives (e.g. 2,6-diaminopurine, 6-methylpurine, 2-fluoroadenine, among others), in presence of Mg2+ to obtain the corresponding NMPs) [Arco 2019]; physiological function (adenine phosphoribosyltransferase (APRT) belongs to the type I phosphoribosyltransferases and catalyzes the formation of adenosine monophosphate via transfer of the 5-phosphoribosyl group from phosphoribosyl diphosphate to the nitrogen atom N9 of the adenine base) [Sinitsyna 2017]; evolution (the TTC1250 gene encoding APRT, has 41% amino acid sequence identity to gene TTC1249 encoding APRTh, an catalytically inactve APRT homologue) [Tomita 2019]; evolution (the TTC1250 gene, which also encodes APRT, has 41% amino acid sequence identity to gene TTC1249 encoding APRTh) [Tomita 2019]; physiological function (enzyme adenine phosphoribosyltransferase homologue occurs in complex with Thermus thermophilus glutamate dehydrogenase. APRTh mediates the allosteric activation of GDH by AMP, but shows no adenine phosphoribosyltransferase activity. Presence of complicated regulatory mechanisms of GDH mediated by multiple compounds to control the carbonnitrogen balance in bacterial cells. APRTh functions in the cell and supports the optimal growth of Thermus thermophilus in minimal medium) [Tomita 2019]; evolution (adenine phosphoribosyltransferase (APRT) from the thermophilic eubacteria Thermus thermophilus belongs to the type I phosphorybosyltransferase protein family on the basis of its structure and catalytic activity) [Zayats 2019]; metabolism (APRT from Thermus thermophilus is a member of purine nucleotide processing methabolical pathways and can be used as a key component of an nucleotide synthesis enzymatic cascade that uses only pentose carbohydrates, nitrogenous bases and ATP as substrates) [Zayats 2019]; modeling of the model of the enzyme, substrate and magnesium cation co-factor complex and structure-function relationship analysis, X-ray crystallographic and NMR structure analysis, overview. In silico modeling of protein-ligand interaction by molecular docking via simulations of molecular dynamic, modeling of the APRT-PRPP-Mg2+ enzyme complex, homology modeling using the APRT structure from Homo sapiens (PDB code 1ZN7) [Zayats 2019]
Function in Thermus thermophilus: evolution (Thermus thermophilus strain HB27 enzyme TthHB27APRT belongs to the type I phosphoribosyltransferases. These share the alpha/beta type folding of the polypeptide chain and the presence of a specific sequence of 13 amino acid residues involved in binding of diphosphate (PRPP-binding motif), together with a structurally variable subdomain (the so-called, hood domain) involved in base recognition) [Esipov 2018]; metabolism (type I phosphoribosyltransferases play an important role in common and salvage pathways of purine, pyrimidine, and pyrimidine coenzyme synthesis, as well as biosynthesis of histidine and tryptophan in lower organisms) [Esipov 2018]; structure analysis and comparisons, detailed overview [Esipov 2018]
Source tissue in Thermus thermophilus: commercial preparation [Del Arco 2018]
Variants in Thermus thermophilus: covalent immobilization of TtAPRT2 through surface exposed Lys residues promotes a multipoint covalent attachment which leads to higher degree of rigidification, thereby increasing the thermal stability of the protein. Dimeric TtAPRT2 is immobilized onto glutaraldehyde-activated magnetic iron oxide porous microparticles by two different strategies: (a) an enzyme immobilization at pH 8.5 to encourage the immobilization process by N-termini (MTtAPRT2A, MTtAPRT2B, MTtAPRT2C) or (b) an enzyme immobilization at pH 10.0 to encourage the immobilization process through surface exposed lysine residues (MTtAPRT2D, MTtAPRT2E, MTtAPRT2F). According to catalyst load experiments, MTtAPRT2B (activity: 480 IU/g biocatalyst, activity recovery 52%) and MTtAPRT2F (activity 507 IU/g biocatalyst, activity recovery 44%) are chosen as optimal derivatives. The potential reusability of MTtAPRT2B and MTtAPRT2F is also tested. Finally, MTtAPRT2F is employed in the synthesis of nucleoside-5'-monophosphate analogues. 0.025 ml of the bead suspension (0.020 mg/ml) are washed and equilibrated in corresponding binding buffer containing 50 mM potassium phosphate buffer, pH 8.5, 50 mM sodium borate buffer, pH 10.0, or 50 mM sodium borate buffer, pH 10.6, during 4 h at 25°C [Arco 2019]; construction of an aprth knockout strain (Tt27DELTAAPRTh) and an aprth-overexpressing strain (Tt27NStHisAPRTh) of Thermus thermophilus in minimal medium. The Tt27DELTAAPRTh strain exhibits delayed growth and requires approximately 36 h to reach the early stationary phase, whereas the wild-type strain reached this phase after 21 h of cultivation. The Tt27NStHisAPRTh strain exhibits better growth than even the wild-type strain [Tomita 2019]
Subunits in Thermus thermophilus: homodimer (2 * 19150, about, sequence calculation, 2 * 21000, His-tagged recombinant enzyme TtAPRT2, SDS-PAGE) [Del Arco 2018]; homodimer (TtAPRT2 structure analysis and comparisons. The asymmetric unit of TtAPRT2 crystal (PDB ID 5ZGO) contains six subunit chains A-F that comprise three identical homodimers AB, CD, and EF, all residues from N- to C-termini are modeled completely in all the six subunits of 5ZGO. Active site architecture shows that TtAPRT2 is formed by three domains that are common in all type APRTs, overview) [Arco 2019]; homodimer (secondary structure analysis, at the N-terminal end of the polypeptide chain, the hood domain is located encompassing a beta-sheet made of two antiparallel beta-strands, beta1 and beta2, and a disordered fragment following the beta2 strand, extending to the alpha1 helix) [Esipov 2018]; enzyme crystals belonging to the P21 spatial group contain six identical enzyme subunits per asymmetric unit. Subunits are connected with a double axis pairwise and form three dimers (AB, CD, and EF). The polypeptide chain of a TthHB27APRT subunit contains 178 amino acid residues forming ten beta strands and four alpha helices. Enzyme structure analysis and comparisons, e.g. with APRT of TthHB8, overview [Esipov 2018]
Molecular weight in Thermus thermophilus: analytical ultracentrifugation analysis [Del Arco 2018]
pH optimum in Thermus thermophilus: 8 (assay at) [Fateev 2018]; 8.5 (recombinant enzyme) [Del Arco 2018, Arco 2019]
pH range in Thermus thermophilus: 5-10 (activity range, recombinant enzyme, highest activity at pH 8.0-10.0, profile overview) [Del Arco 2018]
Temperature optimum in Thermus thermophilus: 75 °C [Fateev 2018]; 70 °C (recombinant enzyme) [Del Arco 2018]; 75 °C (recombinant enzyme) [Arco 2019]; 73 °C (recombinant enzyme) [Sinitsyna 2017]
Temperature range in Thermus thermophilus: 40-90 °C (and above, activity range, profile overview. Recombinant enzyme displays a strong temperature dependence with over 75% of relative activity at 70-90°C) [Del Arco 2018]
Thermal stability in Thermus thermophilus: the immobilization process improved the thermostability of TtAPRT2 [Arco 2019]; 60 °C (purified enzyme, 15 h, pH 8.0, loss of 10% activity) [Arco 2019]; 70 °C (purified enzyme, 15 h, pH 8.0, loss of 30% activity) [Arco 2019]; 80 °C (purified enzyme, 15 h, pH 8.0, loss of 95% activity) [Arco 2019]
Storage in Thermus thermophilus: -20--80°C, purified recombinant His-tagged enzyme, 70-80% activity reamining after 70 days [Del Arco 2018]; 4°C, purified recombinant His-tagged enzyme, 85% activity remaining after 70 days [Del Arco 2018]
Crystal structure in Thermus thermophilus: purified recombinant native and selenomethionine-labeled enzymes, sitting drop vapour diffusion method, 0.001 ml of 20 mg/ml native protein in 20 mM Tris-HCl, 50 mM NaCl, pH 8.0, is mixed with an equal volume of reservoir solution containing 100 mM MES, pH 5.5, 100 mM calcium acetate, 3% w/v PEG 10000, and 3% v/v MeOH, 1 week, for the selenomethionine-labeled protein 40 mM calcium acetate, 1.5% w/v PEG 10000, and 3% v/v MeOH is used at a protein concentration of 29.4 mg/ml, X-ray diffraction structure determination and analysis at 1.9-2.6 A resolution, multiple wavelength anomalous dispersion method, asymmetric unit of two pairs of identical dimers, each related by noncrystallographic two-fold symmetry, a fifth monomer forms a similar dimer across a crystallographic two-fold axis, modeling [Rehse 2005]; purified recombinant enzyme APRT2, hanging-drop vapor diffusion method, mixing of 0.001 ml of 10 mg/ml protein in 200 mM NaCl and 20 mM Tris-HCl, pH 8.0, with 0.001 ml of precipitant solution containing 19% PEG 20000 and 0.1 M sodium citrate, pH 6.0, 30-50 days, 20°C, X-ray diffraction structure determination and analysis at 2.6 A resolution, molecular replacement using the structure of TthAPRT1 from Thermus thermophilus HB8 (PDB ID 1VCH) as a template [Arco 2019]; purified recombinant enzyme, hanging drop vapor diffusion technique, mixing of 12.5 mg/ml protein in 0.02 M Tris-HCl buffer, pH 8.0, 50 mM NaCl, 5% glycerol, 0.04% NaN3, and 5 mM AMP, with reservoir solution composed of 25% w/v PEG 3350, 0.1 M HEPES, pH 7.0, 0.5 M NaCl, and 0.04% NaN3, X-ray diffraction structure determination and analysis at 2.60 A resolution [Sinitsyna 2017]; purified recombinant enzyme, crystals grow via capillary counter-diffusion technique, X-ray diffraction structure determination and analysis at 2.5 A resolution, molecular replacement amd modeling [Esipov 2018]
Cloning in Thermus thermophilus: expression of wild-type enzyme in Escherichia coli strain BL21(DE3) and of the selenomethionine-labeled enzyme in Escherichia coli strain B834 [Rehse 2005]; recombinant expression of APRT in Escherichia coli strain BL21(DE3)/pER [Fateev 2018]; gene aprt2, DNA and amino acid sequence determination and analysis, recombinant expression of N-terminally His6-tagged enzyme in Escherichia coli strain BL21(DE3) [Del Arco 2018]; gene ttha1614 or aprt2, recombinant overexpression of His6-tagged TtAPRT in Escherichia coli strain BL21(DE3) or recombinant expression of nontagged enzyme in Escherichia coli strain BL21 Codon Plus (DE3)-RIL [Arco 2019]; gene TT_C1249, sequence comparisons, recombinant coexpression of N-terminally His-tagged ARTh with GDH in Escherichia coli [Tomita 2019]; gene TT_C1250, sequence comparisons [Tomita 2019]; gene tth1250, recombinant enzyme expression in Escherichia coli strain BL21(DE3) [Esipov 2018]
Purification in Thermus thermophilus: recombinant wild-type enzyme from Escherichia coli strain BL21(DE3) and recombinant selenomethionine-labeled enzyme from Escherichia coli strain B834 by two steps of anion exchange chromatography, and gel filtration [Rehse 2005]; recombinant APRT from Escherichia coli strain BL21(DE3)/pER by hydrophobic interaction chromatography and ultrafiltration [Fateev 2018]; recombinant His6-tagged enzyme from Escherichia coli strain BL21(DE3) by heat treatement, nickel affinity chromatography, and gel filtration [Del Arco 2018]; recombinant His6-tagged TtAPRT from Escherichia coli strain BL21(DE3) by nickel affinity chromatograph, tag cleavage by thrombin, and gel filtration. Recombinant nontagged enzyme from Escherichia coli strain BL21 Codon Plus (DE3)-RIL by heat treatment at 70°C for 15 min in a digital sonifier, two different steps of anion exchange chromatography, intervening desalting gel filtration, and hydroxyapatite chromatography, followed by ultrafiltration, and gel filtration [Arco 2019]; native enzyme by heat treatment for 10 min at 65°C, desalting gel filtration, anion exchange and hydrophobic interaction chromatography, ultrafiltration, and gel filtration [Sinitsyna 2017]; copurification of N-terminally His-tagged ARTh and GDH from Escherichia coli [Tomita 2019]; recombinant enzyme from Escherichia coli strain BL21(DE3) [Esipov 2018]
Application in Thermus thermophilus: synthesis (purine nucleotide synthesis using TthAPRT and TthHPRT (EC 2.4.2.8)) [Fateev 2018]
Names used in Thermus thermophilus: adenine phosphoribosyltransferase [Rehse 2005]; APRTase [Rehse 2005]; TthAPRT [Fateev 2018, Sinitsyna 2017, Esipov 2018]; TT_C1250 [Fateev 2018, Tomita 2019, Zayats 2019]; APRT2 [Del Arco 2018, Arco 2019]; TtAPRT2 [Del Arco 2018, Arco 2019]; TTHA1614 (locus name) [Del Arco 2018]; adenine phosphoribosyltransferase 2 [Arco 2019]; TTHA1614 [Arco 2019]; APRT [Sinitsyna 2017, Tomita 2019, Zayats 2019, Esipov 2018]; TT_C1250 (locus name) [Sinitsyna 2017]; APRTh [Tomita 2019]; TTC1249 [Tomita 2019]; TTC1250 [Tomita 2019]; TT_C1249 [Tomita 2019]; TTH1250 (locus name) [Esipov 2018]; TthHB27APRT [Esipov 2018]; type I PRT [Esipov 2018]

Protein in Arabidopsis thaliana: studied in [Lee 1993]; APT1 (P31166), APT2 (Q42563), APT5 (Q9LFP0), APT4 (Q9SU38), APT3 (Q9SUW2) (APT1 (P31166): isoform APT1; APT2 (Q42563): isoform APT2; APT5 (Q9LFP0): isoform APT5; APT4 (Q9SU38): isoform APT4; APT3 (Q9SUW2): isoform APT3) [Allen 2002]; APT2 (Q42563) (APT2) [Zhou 2006]; APT1 (P31166), APT2 (Q42563), APT5 (Q9LFP0), APT4 (Q9SU38) (APT1 (P31166): ecotype Col-0; APT2 (Q42563): ecotype Col-0; APT5 (Q9LFP0): ecotype Col-0; APT4 (Q9SU38): ecotype Col-0) [Zhang 2013]
Natural substrates and products in Arabidopsis thaliana: 5-phospho-alpha-D-ribosyl-1-diphosphate + adenine -> AMP + diphosphate [Zhou 2006]
Substrates and products in Arabidopsis thaliana: 5-amino-4-imidazolecarboxamide + 5-phospho-alpha-D-ribose 1-diphosphate -> 5-amino-4-imidazolecarboxamide ribotide + diphosphate [Lee 1993]; adenine + 5-phospho-alpha-D-ribose 1-diphosphate -> AMP + diphosphate [Lee 1993]; benzyladenine + 5-phospho-alpha-D-ribose 1-diphosphate -> benzyladenosine 5'-phosphate + diphosphate [Lee 1993, Allen 2002]; isopentenyladenine + 5-phospho-alpha-D-ribose 1-diphosphate -> isopentenyladenosine 5'-phosphate + diphosphate [Lee 1993, Allen 2002]; adenine + 5-phospho-alpha-D-ribose 1-diphosphate -> AMP + diphosphate (best acceptor substrate) [Allen 2002]; zeatin + 5-phospho-alpha-D-ribose 1-diphosphate -> zeatin riboside 5'-phosphate + diphosphate [Allen 2002]; adenine + 5-phospho-alpha-D-ribose 1-diphosphate -> AMP + diphosphate (isoform APT1 shows 100% activity with adenine) [Zhang 2013]; isoform APT2 is nearly inactive with adenine and zeatin [Zhang 2013]; isoform APT4 is nearly inactive with adenine [Zhang 2013]; isoform APT5 is nearly inactive with adenine [Zhang 2013]; zeatin + 5-phospho-alpha-D-ribose 1-diphosphate -> zeatin riboside 5'-phosphate + diphosphate (isoform APT4 shows about 38% activity with zeatin) [Zhang 2013]; zeatin + 5-phospho-alpha-D-ribose 1-diphosphate -> zeatin riboside 5'-phosphate + diphosphate (isoform APT5 shows 100% activity with zeatin) [Zhang 2013]; zeatin + 5-phospho-alpha-D-ribose 1-diphosphate -> zeatin riboside 5'-phosphate + diphosphate (isoforms APT1 shows 100% activity with zeatin) [Zhang 2013]
Metals and ions in Arabidopsis thaliana: Ca2+ (inhibition in presence of MnCl2) [Lee 1993]; Mg2+ (absolute requirement) [Lee 1993]; Mg2+ (enzyme requires Mn2+ or Mg2+) [Lee 1993]; Mn2+ (best activating divalent cation) [Lee 1993]; Mn2+ (activity depends on presence of divalent cations, Mn2+ or Mg2+ activates) [Lee 1993]; activity absolutely depends on presence of divalent cations [Lee 1993]; Mg2+ [Allen 2002]
Inhibitors (-) in Arabidopsis thaliana: adenine [Lee 1993]; alpha-D-5-phosphoribose 1-diphosphate (substrate inhibition) [Lee 1993]; AMP [Lee 1993]; Ba2+ (in presence of MnCl2) [Lee 1993]; benzyladenine (competitive) [Lee 1993]; Ca2+ (in presence of MnCl2) [Lee 1993]; Cd2+ (in presence of MnCl2) [Lee 1993]; Hg2+ (in presence of MnCl2) [Lee 1993]; isopentenyladenine [Lee 1993]; Mg2+ (inhibition in presence of MnCl2, activation in absence) [Lee 1993]; no substrate inhibition by adenine [Lee 1993]
Ki in Arabidopsis thaliana: 1.96 mM for 5-phosphoribose 1-diphosphate (at 37°C) [Lee 1993]
KM in Arabidopsis thaliana: 0.0045 mM for adenine (at 37°C) [Lee 1993]; 0.29 mM for 5-phospho-alpha-D-ribose 1-diphosphate (at 37°C) [Lee 1993]; 0.73 mM for benzyladenine (at 37°C) [Lee 1993]; 0.0008 mM for adenine (APT3, pH 7.4) [Allen 2002]; 0.001 mM for adenine (APT1, pH 7.4) [Allen 2002]; 0.0026 mM for adenine (APT2, pH 7.4) [Allen 2002]; 0.015 mM for benzyladenine [Allen 2002]; 0.076 mM for zeatin [Allen 2002]; 0.11 mM for isopentenyladenine [Allen 2002]; 0.33 mM for zeatin [Allen 2002]; 0.44 mM for benzyladenine [Allen 2002]; 0.44 mM for isopentenyladenine [Allen 2002]; 1.8 mM for zeatin [Allen 2002]; 2.4 mM for benzyladenine [Allen 2002]; 2.5 mM for isopentenyladenine [Allen 2002]
Specific activity in Arabidopsis thaliana: 300 µmol/min/mg (purified enzyme, pH 8.8, 37°C) [Lee 1993]
Function in Arabidopsis thaliana: malfunction (loss of enzyme activity leads to excess accumulation of cytokinin bases, thus evoking myriad cytokinin-regulated responses, such as delayed leaf senescence, anthocyanin accumulation, and downstream gene expression) [Zhang 2013]; metabolism (adenine phosphoribosyl transferase 1 is a key metabolic enzyme participating in the cytokinin inactivation by phosphoribosylation) [Zhang 2013]
Localisation in Arabidopsis thaliana: chloroplast [Allen 2002]; cytosol [Allen 2002]; nucleus [Allen 2002]
Source tissue in Arabidopsis thaliana: leaf [Lee 1993, Allen 2002, Zhou 2006]; flower [Allen 2002]
Variants in Arabidopsis thaliana: antisense expression of the enzyme for opression of the APT2 gene in Arabidopsis thaliana leads to lower AMP content, lower pollen germination rates, and some abnormalities in leaf phenotypes and flowering timing in the transgenic plants, overview [Zhou 2006]; G168E (the mutant of isoform APT1 shows reduced activity with zeatin (about 14%) and adenine (about 28%), respectively, compared to the wild type enzyme) [Zhang 2013]; G195D (the mutant of isoform APT1 shows nearly no activity with zeatin and adenine, respectively, compared to the wild type enzyme) [Zhang 2013]; G196R (the mutant of isoform APT1 shows nearly no activity with zeatin and adenine, respectively, compared to the wild type enzyme) [Zhang 2013]; L96F (the mutant of isoform APT1 shows reduced activity with zeatin (about 11%) and adenine (about 8%), respectively, compared to the wild type enzyme) [Zhang 2013]; P85T (the mutant of isoform APT1 shows nearly no activity with zeatin and adenine, respectively, compared to the wild type enzyme) [Zhang 2013]; R149K (the mutant of isoform APT1 shows no activity with zeatin and adenine, respectively, compared to the wild type enzyme) [Zhang 2013]
Subunits in Arabidopsis thaliana: dimer [Lee 1993]; x * 28000, SDS-PAGE [Allen 2002]
Molecular weight in Arabidopsis thaliana: 54000 Da (gel filtration) [Lee 1993]; 28000 Da (x * 28000, SDS-PAGE) [Allen 2002]
pH optimum in Arabidopsis thaliana: temperature dependent [Lee 1993]; 7.8 (at 60°C) [Lee 1993]; 8.8 (at 37°C) [Lee 1993]; 7.4-7.5 (APT2 and 3, 37°C) [Allen 2002]; 8.8 (APT1, 37°C) [Allen 2002]
Temperature optimum in Arabidopsis thaliana: 60 °C [Lee 1993]; 65 °C [Lee 1993]; 37 °C (assay at) [Allen 2002]
Thermal stability in Arabidopsis thaliana: 58 °C (heat denaturation, 35% ammonium sulfate protects) [Lee 1993]
Stability in Arabidopsis thaliana: unstable in absence of Mg2+ and glycerol, loss 0f 70% activity during gel filtration [Lee 1993]
Cloning in Arabidopsis thaliana: overexpression of the 3 isoforms in Escherichia coli Bl21(DE3)pLysS as His-tagged proteins, the majority of the recombiannt enzyme is in the soluble fraction [Allen 2002]; expressed in Escherichia coli [Zhang 2013]
Purification in Arabidopsis thaliana: 3 isoforms recombinant from Escherichia coli as His-tagged proteins [Allen 2002]; Ni affinity column chromatography [Zhang 2013]
Names used in Arabidopsis thaliana: adenine phosphoribosyl transferase [Zhou 2006, Zhang 2013]; APRT [Zhou 2006, Zhang 2013]; APT1 (isoform) [Zhang 2013]; APT2 (isoform) [Zhang 2013]; APT4 (isoform) [Zhang 2013]; APT5 (isoform) [Zhang 2013]

Protein in Leishmania donovani: studied in [Tuttle 1980, Bashor 2002, Zarella-Boitz 2004, Boitz 2010]; LDHU3_26.0190 (Q27679) [Phillips 1999]; APPB2 and APPB2-640A3, totally enzyme-deficient cell line, clone of APPB2 cell line [Allen 1989]
Reaction and mechanism in Leishmania donovani: AMP + diphosphate = adenine + 5-phospho-alpha-D-ribose 1-diphosphate (ordered bi-bi mechanism, kinetics) [Bashor 2002]; AMP + diphosphate = adenine + 5-phospho-alpha-D-ribose 1-diphosphate (active site structure) [Phillips 1999]
Substrates and products in Leishmania donovani: 2,6-diaminopurine + 5-phospho-alpha-D-ribose 1-diphosphate -> 2,6-diaminopurine ribotide + diphosphate [Tuttle 1980]; 4-aminopyrazolo-(3,4-d)-pyrimidine + 5-phospho-alpha-D-ribose 1-diphosphate -> 4-aminopyrazolo-(3,4-d)-pyrimidine ribotide + diphosphate [Tuttle 1980]; 5-amino-4-imidazolecarboxamide + 5-phospho-alpha-D-ribose 1-diphosphate -> 5-amino-4-imidazolecarboxamide ribotide + diphosphate [Tuttle 1980]; 6-amino-2-hydroxypurine + 5-phospho-alpha-D-ribose 1-diphosphate -> 6-amino-2-hydroxypurine ribotide + diphosphate [Tuttle 1980]; 6-methylpurine + 5-phospho-alpha-D-ribose 1-diphosphate -> 6-methylpurine ribotide + diphosphate [Tuttle 1980]; 8-azaadenine + 5-phospho-alpha-D-ribose 1-diphosphate -> 8-azaadenosine 5'-phosphate + diphosphate [Tuttle 1980]; adenine + 5-phospho-alpha-D-ribose 1-diphosphate -> AMP + diphosphate [Tuttle 1980, Boitz 2010]; adenine + 5-phospho-alpha-D-ribose 1-diphosphate <=> AMP + diphosphate [Bashor 2002]; adenine + 5-phospho-alpha-D-ribose 1-diphosphate -> AMP + diphosphate (substrate binding structure; product: AMP is bound in the low energy anti conformation with the ribose in the 2' endo conformation) [Phillips 1999]; hypoxanthine + 5-phospho-alpha-D-ribose 1-diphosphate -> IMP + diphosphate (at about 5.7% of the conversion rate for adenine) [Boitz 2010]
Metals and ions in Leishmania donovani: Mg2+ (required) [Phillips 1999]; Mg2+ (Mg2+ ligand binding site) [Phillips 1999]
Inhibitors (-) in Leishmania donovani: 4-aminopteridine [Tuttle 1980]; 4-aminopyrido(2,3-d)pyrimidine [Tuttle 1980]; 4-aminopyrolo(2,3-d)pyrimidine [Tuttle 1980]; guanine (weak) [Tuttle 1980]; hypoxanthine (weak) [Tuttle 1980]; xanthine (weak) [Tuttle 1980]; AMP [Bashor 2002, Allen 1989]; diphosphate (competitive against adenine and 5-phosphoribose 1-diphosphate) [Bashor 2002]; formycin AMP (competitive against adenine and diphosphate) [Bashor 2002]; trinitrophenyl-AMP [Bashor 2002]; diphosphate [Allen 1989]
Ki in Leishmania donovani: 0.017 mM for 4-aminopyrido(2,3-d)pyrimidine [Tuttle 1980]; 0.2 mM for guanine (above) [Tuttle 1980]; 0.53 mM for 4-aminopteridine [Tuttle 1980]; 0.8 mM for hypoxanthine (above) [Tuttle 1980]; 0.8 mM for xanthine (above) [Tuttle 1980]; 0.95 mM for 4-aminopyrolo(2,3-d)pyrimidine [Tuttle 1980]; 0.039 mM for AMP [Bashor 2002]; 0.059 mM for formycin AMP (competitive versus AMP) [Bashor 2002]; 0.062 mM for formycin AMP (competitive versus diphosphate) [Bashor 2002]; 0.51 mM for diphosphate (competitive versus 5-phosphoribose 1-diphosphate) [Bashor 2002]; 0.53 mM for diphosphate (competitive versus adenine) [Bashor 2002]
KM in Leishmania donovani: kinetics [Tuttle 1980, Bashor 2002]; 0.007 mM for adenine (with 5 mM Mg2+) [Tuttle 1980]; 0.036 mM for 4-aminopyrazolo-(3,4-d)pyrimidine [Tuttle 1980]; 0.24 mM for 8-Azaadenine [Tuttle 1980]; 0.89 mM for 2,6-diaminopurine [Tuttle 1980]; 1 mM for 5-aminoimidazole-4-carboxamide [Tuttle 1980]; 1.4 mM for 6-Amino-2-hydroxypurine [Tuttle 1980]; 3.7 mM for 6-Methylpurine [Tuttle 1980]; 0.00233 mM for adenine [Bashor 2002]; 0.00523 mM for AMP [Bashor 2002]; 0.025 mM for 5-phospho-alpha-D-ribose 1-diphosphate [Bashor 2002]; 0.255 mM for diphosphate [Bashor 2002]; 0.0012 mM for adenine (pH 7.4, temperature not specified in the publication) [Boitz 2010]; 1.5 mM for hypoxanthine (pH 7.4, temperature not specified in the publication) [Boitz 2010]
kcat in Leishmania donovani: 11.3 s-1 for diphosphate [Bashor 2002]; 17.9 s-1 for 5-phospho-alpha-D-ribose 1-diphosphate [Bashor 2002]
kcat/KM in Leishmania donovani: 0.00035 mM-1 s-1 for hypoxanthine (pH 7.4, temperature not specified in the publication) [Boitz 2010]; 1090 mM-1 s-1 for adenine (pH 7.4, temperature not specified in the publication) [Boitz 2010]
Specific activity in Leishmania donovani: 2.8 µmol/min/mg [Tuttle 1980]
Function in Leishmania donovani: physiological function (amplification of adenine phosphoribosyltransferase suppresses the conditionally lethal growth and virulence phenotype of Leishmania donovani mutants lacking both hypoxanthine-guanine and xanthine phosphoribosyltransferases. Transfection of mutants lacking both hypoxanthine-guanine and xanthine phosphoribosyltransferases with an adenine phosphoribosyltransferase episome recapitulates the suppressor phenotype in vitro and enables growth on 6-oxypurines. Hypoxanthine is an inefficient substrate for adenine phosphoribosyltransferase) [Boitz 2010]
Localisation in Leishmania donovani: cytosol [Zarella-Boitz 2004]
Source tissue in Leishmania donovani: promastigote [Tuttle 1980, Allen 1989, Zarella-Boitz 2004]
Variants in Leishmania donovani: alignment of amino acid sequences, correlation between human clinical missense mutations and structure, structure taken from Leishmania donovani enzyme [Phillips 1999]
Subunits in Leishmania donovani: dimer [Bashor 2002, Phillips 1999]; three-dimensional structure, dimeric [Bashor 2002]; three-dimensional structure, apo-enzyme in complexes with AMP, adenine, sulfate, citrate, subunit model [Phillips 1999]; x * 29000, SDS-PAGE [Allen 1989]
Molecular weight in Leishmania donovani: 25000 Da (gel filtration) [Tuttle 1980]; 29000 Da (x * 29000, SDS-PAGE) [Allen 1989]
pH optimum in Leishmania donovani: 7.4 (assay at) [Tuttle 1980]; 8.4-9.1 [Tuttle 1980]; 7.5 (recombinant enzyme, assay at) [Bashor 2002]
Temperature optimum in Leishmania donovani: 25 °C (assay at) [Tuttle 1980]; 27 °C (recombinant enzyme, assay at) [Bashor 2002]
Thermal stability in Leishmania donovani: in absence of Mg2+ and donor substrate, loss of 50% activity after 18 min [Tuttle 1980]; 37 °C (in absence of Mg2+ and donor substrate, loss of 97% activity after 10 min) [Tuttle 1980]
Stability in Leishmania donovani: inactivation by isoelectric focusing [Tuttle 1980]
Storage in Leishmania donovani: -70°C, purified enzyme, at least 6 months [Tuttle 1980]
Crystal structure in Leishmania donovani: vapour diffusion method, hanging drops from solution: 10 mg/ml purified apo-enzyme in 10 mM MES, pH 6.0, 1 mM dithiothreitol, 5 mM MgCl2, 4°C, reservoir solution: 7-11% polyethylene glycol 5000 monomethyl ether, 0.2 M ammonium acetate, 0.1 M sodium citrate, pH 4.9, 10 mM MgCl2, 1.2-1.6 M ammonium sulfate, for AMP- or adenine-bound crystals addition of 10 mM AMP or 5 mM adenine in the reservoir solution, structure analysis [Phillips 1999]
Cloning in Leishmania donovani: expression in Escherichia coli [Bashor 2002]
Purification in Leishmania donovani: recombinant from Escherichia coli [Bashor 2002]
Names used in Leishmania donovani: APRT [Zarella-Boitz 2004]

References:
[Tuttle 1980] Tuttle, J.V.; Krenitsky, T.A. Purine phosphoribosyltransferases from Leishmania donovani (1980), J. Biol. Chem., 255, 909-916.
[Lee 1993] Lee, D.; Moffatt, B.A. Purification and characterization of adenine phosphoribosyltransferase from Arabidopsis thaliana (1993), Physiol. Plant., 87, 483-492.
[Bashor 2002] Bashor, C.; Denu, J.M.; Brennan, R.G.; Ullman, B. Kinetic mechanism of adenine phosphoribosyltransferase from Leishmania donovani (2002), Biochemistry, 41, 4020-4031.
[Phillips 1999] Phillips, C.L.; Ullman, B.; Brennan, R.G.; Hill, C.P. Crystal structures of adenine phosphoribosyltransferase from Leishmania donovani (1999), EMBO J., 18, 3533-3545.
[Allen 2002] Allen, M.; Qin, W.; Moreau, F.; Moffatt, B. Adenine phosphoribosyltransferase isoforms of Arabidopsis and their potential contributions to adenine and cytokinin metabolism (2002), Physiol. Plant., 115, 56-68.
[Allen 1989] Allen, T.; Henschel, E.V.; Coons, T.; Cross, L.; Conley, J.; Ullman, B. Purification and characterization of the adenine phosphoribosyltransferase and hypoxanthine-guanine phosphoribosyltransferase activities from Leishmania donovani (1989), Mol. Biochem. Parasitol., 33, 273-281.
[Zarella-Boitz 2004] Zarella-Boitz, J.M.; Rager, N.; Jardim, A.; Ullman, B. Subcellular localization of adenine and xanthine phosphoribosyltransferases in Leishmania donovani (2004), Mol. Biochem. Parasitol., 134, 43-51.
[Zhou 2006] Zhou, C.J.; Li, J.; Zou, J.C.; Liang, F.S.; Ye, C.J.; Jin, D.M.; Weng, M.L.; Wang, B. Cloning and characterization of a second form of the rice adenine phosphoribosyl transferase gene (OsAPT2) and its association with TGMS (2006), Plant Mol. Biol., 60, 365-376.
[Rehse 2005] Rehse, P.H.; Tahirov, T.H. Crystal structure of a purine/pyrimidine phosphoribosyltransferase-related protein from Thermus thermophilus HB8 (2005), Proteins, 61, 658-665.
[Boitz 2010] Boitz, J.M.; Ullman, B. Amplification of adenine phosphoribosyltransferase suppresses the conditionally lethal growth and virulence phenotype of Leishmania donovani mutants lacking both hypoxanthine-guanine and xanthine phosphoribosyltransferases (2010), J. Biol. Chem., 285, 18555-18564.
[Zhang 2013] Zhang, X.; Chen, Y.; Lin, X.; Hong, X.; Zhu, Y.; Li, W.; He, W.; An, F.; Guo, H. Adenine phosphoribosyl transferase 1 is a key enzyme catalyzing cytokinin conversion from nucleobases to nucleotides in Arabidopsis (2013), Mol. Plant, 6, 1661-1672.
[Fateev 2018] Fateev, I.V.; Sinitsina, E.V.; Bikanasova, A.U.; Kostromina, M.A.; Tuzova, E.S.; Esipova, L.V.; Muravyova, T.I.; Kayushin, A.L.; Konstantinova, I.D.; Esipov, R.S. Thermophilic phosphoribosyltransferases Thermus thermophilus HB27 in nucleotide synthesis (2018), Beilstein J. Org. Chem., 14, 3098-3105 .
[Del Arco 2018] Del Arco, J.; Martinez, M.; Donday, M.; Clemente-Suarez, V.; Fernandez-Lucas, J. Cloning, expression and biochemical characterization of xanthine and adenine phosphoribosyltransferases from Thermus thermophilus HB8 (2018), Biocatal. Biotransform., 36, 216-223 .
[Arco 2019] Arco, J.D.; Perez, E.; Naitow, H.; Matsuura, Y.; Kunishima, N.; Fernandez-Lucas, J. Structural and functional characterization of thermostable biocatalysts for the synthesis of 6-aminopurine nucleoside-5-monophospate analogues (2019), Biores. Technol., 276, 244-252 .
[Sinitsyna 2017] Sinitsyna, E.; Timofeev, V.; Tuzova, E.; Kostromina, M.; Murav'eva, T.; Esipov, R.; Kuranova, I. Crystallization and preliminary X-ray diffraction study of recombinant adenine phosphoribosyltransferase from the thermophilic bacterium Thermus thermophilus strain HB27 (2017), Crystallogr. Rep., 62, 580-583 .
[Tomita 2019] Tomita, T.; Matsushita, H.; Yoshida, A.; Kosono, S.; Yoshida, M.; Kuzuyama, T.; Nishiyama, M. Glutamate dehydrogenase from Thermus thermophilus is activated by AMP and leucine as a complex with catalytically inactive adenine phosphoribosyltransferase homolog (2019), J. Bacteriol., 201, e00710-18 .
[Zayats 2019] Zayats, E.A.; Timofeev, V.I.; Kostromina, M.A.; Esipov, R.S. An explanation for the narrow carbohydrate substrate specificity of adenine phosphoribosyltransferase from Thermus thermophilus from the model of the enzyme, substrate, and magnesium cation cofactor complex (2019), J. Biomol. Struct. Dyn., 37, 4460-4464 .
[Esipov 2018] Esipov, R.; Timofeev, V.; Sinitsyna, E.; Tuzova, E.; Esipova, L.; Kostromina, M.; Kuranova, I.; Miroshnikov, A. Three-dimensional structure of recombinant adenine phosphoribosyltransferase from thermophilic bacterial strain Thermus thermophilus HB27 (2018), Russ. J. Bioorg. Chem., 44, 504-510 .